OptFlux repository model AraGEM: beta-Alanine metabolism
Organism: Arabidopsis thaliana
11 reactions and 15 genes.

1. malonyl-CoA decarboxylase family protein (R00233_c), EC 4.1.1.9
   Malonyl-CoA → Acetyl-CoA + CO2_c  (cytosol)

2. beta-ureidopropionase (R00905_c), EC 3.5.1.6
   3-Ureidopropionate + H2O_c ⇌ beta-Alanine + CO2_c + NH3_c  (cytosol)
   Genes: BETA-UP

3. pantoate-beta-alanine ligase (R02473_c), EC 6.3.2.1
   ATP_c + (R)-Pantoate + beta-Alanine → AMP_c + Pyrophosphate_c + Pantothenate  (cytosol)
   Genes: PANC

4. glutamate decarboxylase 2 (GAD 2) (R00489_c), EC 4.1.1.11
   L-Aspartate_c → beta-Alanine + CO2_c  (cytosol)

5. acyl-CoA dehydrogenase-related (R00924_c), EC 1.3.99.3
   Propanoyl-CoA + FAD ⇌ FADH2 + Propenoyl-CoA  (cytosol)
   Genes: IBR3

6. enoyl-CoA hydratase/isomerase family protein (R03045_c), EC 4.2.1.17
   3-Hydroxypropionyl-CoA ⇌ Propenoyl-CoA + H2O_c  (cytosol)
   Genes: MFP2 or ECHIA or AT4G16800 or AIM1

7. aldehyde dehydrogenase, mitochondrial (ALDH3) (R00904_c), EC 1.2.1.3
   beta-Aminopropion aldehyde + NAD+ + H2O_c → beta-Alanine + NADH  (cytosol)
   Genes: ALDH2B7 or ALDH7B4 or ALDH2B4 or ALDH3I1

8. dihydropyrimidinase (R02269_c), EC 3.5.2.2
   5,6-Dihydrouracil + H2O_c ⇌ 3-Ureidopropionate  (cytosol)
   Genes: PYD2

9. copper amine oxidase, putative (R03139_c), EC 1.4.3.21, 1.4.3.22
   1,3-Diaminopropane + Oxygen_c + H2O_c → beta-Aminopropion aldehyde + NH3_c + H2O2  (cytosol)
   Genes: AT2G42490 or AT3G43670 or AO1

10. spermidine synthase 1 (SPDSYN1) / putrescine aminopropyltransferase 1 (R02869_c), EC 2.5.1.22
   S-Adenosylmethioninamine + Spermidine ⇌ 5'-Methylthioadenosine + Spermine  (cytosol)

11. 5,6-Dihydrouracil:NADP+ oxidoreductase (R00978_c)
   5,6-Dihydrouracil + NADP+ ⇌ Uracil + NADPH + H+_c  (cytosol)

Genes: ALDH2B7, ALDH7B4, ALDH2B4, ALDH3I1, BETA-UP, IBR3, PYD2, PANC, MFP2, ECHIA, AT4G16800, AIM1, AT2G42490, AT3G43670, AO1